# 7BS N6-adenosine DNA/RNA methyltransferases
Organism: Homo sapiens
Source: HGNC, mainclass

Members (10):
1. DIMT1, METTL14, METTL16, METTL3, METTL4, METTL5, PCIF1, TFB1M, TFB2M, ZCCHC4